Heymann Nephritis
Organism: Homo sapiens
Source: DisGeNet, disease

Members (7):
1. ALB, APOA1, C3, GAA, HLA-DQA1, HLA-DRB1, MME